# FOXE1 (forkhead box E1)

Organism: Homo sapiens
Source: CollecTRI
Content: signed transcription factor to target gene interactions collected from curated and text-mined resources

Activated targets (4):
- MSX1 (msh homeobox 1): SIGNOR, TRRUST; PMID 21177256
- TGFB3 (transforming growth factor beta 3): SIGNOR; PMID 21177256
- TG (thyroglobulin): ExTRI, NTNU curated; PMID 11580993, 1732732, 23675434, 7818505, 7989366
- TPO (thyroid peroxidase): ExTRI, NTNU curated, SIGNOR, TRRUST; PMID 10329730, 17709379, 20094846, 27347897, 7818505, 8264661, 8602863, 9287345

Repressed targets (2):
- CCND1 (cyclin D1): ExTRI, NTNU curated; PMID 22521644
- ESR1 (estrogen receptor 1): ExTRI, NTNU curated; PMID 22521644

Targets with no sign in the literature, counted as activated by default (2):
- SLC5A5 (solute carrier family 5 member 5): GEREDB; PMID 10401666, 9653173
- TSHR (thyroid stimulating hormone receptor): GEREDB; PMID 10401666, 9653173
